ZNF804A (zinc finger protein 804A)
Signalling relations curated in SPIKE. Organism: Homo sapiens.

- Interacts with: ATXN1 (Y2H) [PMID 16713569, 17145710]